Wdr77 (MGI:MGI:1917715)
Organism: Mus musculus
Type: Gene Ontology causal activity model

Annotated activities:
- Wdr77 acts causally upstream of or within regulation of transcription by RNA polymerase II (input Serpinb5) [PMID 17032745]
- Wdr77 acts causally upstream of or within regulation of transcription by RNA polymerase II (input Spdef) [PMID 17032745]
- Wdr77 acts causally upstream of or within positive regulation of cell population proliferation [PMID 18356297]
- Wdr77 acts causally upstream of or within regulation of transcription by RNA polymerase II (input Klkb1) [PMID 17032745]
- Wdr77 acts causally upstream of or within negative regulation of cell population proliferation [PMID 18356297]
- Wdr77 acts causally upstream of or within secretory columnal luminar epithelial cell differentiation involved in prostate glandular acinus development (occurs in prostate epithelium; results in acquisition of features of epithelial cell) [PMID 17032745]
- Wdr77 acts causally upstream of or within negative regulation of epithelial cell proliferation involved in prostate gland development [PMID 17032745]
- Wdr77 has protein binding; input Rabl2; occurs in testis [PMID 23055941]
- Wdr77 has transcription coactivator activity [GO_REF:0000008]
Other statements:
- Wdr77 (located in cytoplasm) [GO_REF:0000008]
- Wdr77 (located in nucleus) [GO_REF:0000008]